# Parafibromin (gene CDC73, UniProt Q6P1J9, HMDBP12787); also called Cell division cycle protein 73 homolog, Hyperparathyroidism 2 protein

Organism: Homo sapiens
Specific function: Tumor suppressor probably involved in transcriptional and post-transcriptional control pathways. May be involved in cell cycle progression through the regulation of cyclin D1/PRAD1 expression. Component of the PAF1 complex (PAF1C) which has multiple functions during transcription by RNA polymerase II and is implicated in regulation of development and maintenance of embryonic stem cell pluripotency. PAF1C associates with RNA polymerase II through interaction with POLR2A CTD non-phosphorylated and 'Ser-2'- and 'Ser-5'-phosphorylated forms and is involved in transcriptional elongation, acting both independently and synergistically with TCEA1 and in cooperation with the DSIF complex and HTATSF1. PAF1C is required for transcription of Hox and Wnt target genes. PAF1C is involved in hematopoiesis and stimulates transcriptional activity of KMT2A/MLL1; it promotes leukemogenesis through association with KMT2A/MLL1-rearranged oncoproteins, such as KMT2A/MLL1-MLLT3/AF9 and KMT2A/MLL1-MLLT1/ENL. PAF1C is involved in histone modifications such as ubiquitination of histone H2B and methylation on histone H3 'Lys-4' (H3K4me3). PAF1C recruits the RNF20/40 E3 ubiquitin-protein ligase complex and the E2 enzyme UBE2A or UBE2B to chromatin which mediate monoubiquitination of 'Lys-120' of histone H2B (H2BK120ub1); UB2A/B-mediated H2B ubiquitination is proposed to be coupled to transcription. PAF1C is involved in mRNA 3' end formation probably through association with cleavage and poly(A) factors. In case of infection by influenza A strain H3N2, PAF1C associates with viral NS1 protein, thereby regulating gene transcription. Connects PAF1C with the cleavage and polyadenylation specificity factor (CPSF) complex and the cleavage stimulation factor (CSTF) complex, and with Wnt signaling. Involved in polyadenylation of mRNA precursors.
Domains: CDC73_C (PF05179), CDC73_N (PF16050)

## Associated metabolites
Cyclin D1

## Gene Ontology
Biological process: negative regulation of epithelial cell proliferation; stem cell maintenance; protein ubiquitination; protein destabilization; positive regulation of Wnt receptor signaling pathway; Wnt receptor signaling pathway; mRNA polyadenylation; positive regulation of mRNA 3'-end processing; positive regulation of cell cycle G1/S phase transition; negative regulation of myeloid cell differentiation; endodermal cell fate commitment; beta-catenin-TCF complex assembly; positive regulation of transcription elongation from RNA polymerase II promoter; recruitment of 3'-end processing factors to RNA polymerase II holoenzyme complex; histone monoubiquitination; histone H2B ubiquitination; negative regulation of G1/S transition of mitotic cell cycle; negative regulation of cell proliferation; cellular response to lipopolysaccharide; regulation of cell growth; transcription elongation from RNA polymerase II promoter; cell cycle; negative regulation of fibroblast proliferation; negative regulation of apoptotic process; transcription from RNA polymerase II promoter; negative regulation of transcription from RNA polymerase II promoter
Cellular component: cytosol; nucleus; nucleoplasm; chromosome, telomeric region; Cdc73/Paf1 complex
Molecular function: RNA polymerase II core binding

## References
PMID 14702039, PMID 15489334, PMID 16710414, PMID 18669648, PMID 11318611, PMID 20068231, PMID 22814378, PMID 23186163, PMID 21269460, PMID 28112733, PMID 22223895, PMID 25218447, PMID 15632063, PMID 15923622, PMID 15580289, PMID 12434154, PMID 14585940, PMID 16989776, PMID 17113272, PMID 19952111, PMID 19136632, PMID 20541477, PMID 21329879, PMID 26742426, PMID 30550790, PMID 12960210, PMID 16487440, PMID 16728578, PMID 17555500, PMID 17639062, PMID 17130827, PMID 18755853